ZDB-PUB-160107-7 olfactory sensory axons guidance to the olfactory bulb
Organism: Danio rerio
Type: Gene Ontology causal activity model

Activities:
1. activity of sema3d [PMID 26732841]
   is causally upstream of or within olfactory bulb axon guidance [PMID 26732841]

2. activity of nrp1a [PMID 26732841]
   is causally upstream of or within olfactory bulb axon guidance [PMID 26732841]

3. activity of npr1b [PMID 26732841]
   is causally upstream of or within olfactory bulb axon guidance [PMID 26732841]

4. activity of nrp2b [PMID 26732841]
   is causally upstream of or within olfactory bulb axon guidance [PMID 26732841]

5. activity of dcc [PMID 26732841]
   is causally upstream of or within olfactory bulb axon guidance [PMID 26732841]

Gene products: dcc, npr1b, nrp1a, nrp2b, sema3d